Pathway figure: Biosynthetic gene cluster and proposed biosynthetic pathway of A201A (1) in M
Paper: Deciphering the sugar biosynthetic pathway and tailoring steps of nucleoside antibiotic A201A unveils a GDP-l-galactose mutase. Qinghua Zhu, et al. Proc Natl Acad Sci U S A. 2017 May 9;114(19):4948-4953. PMC5441726, F2

Caption: The biosynthetic gene cluster and proposed biosynthetic pathway of A201A (1) in M. thermotolerans SCSIO 00652. (A) Organization of the A201A biosynthetic genes. (B) Biosynthetic pathway of sugar moieties in A201A. (C) Tailoring steps involved in A201A assembly.
